ABL1: pathway-derived functional interactions
Reactome functional interaction network. Organism: Homo sapiens.

- ABL1 acts on [activation, catalysis, same reaction] RAC1.
- ABL1 acts on [activation, catalysis] ABI1, BRK1, CYFIP2, NCKAP1, WASF2.
- ABL1 acts on [activation, same complex, shared input] CDH2, CDK5, CTNNA1, CTNNB1.
- ABL1 acts on [activation] CTNND1, EPS8, MDM2, PDGFB, PDGFRB, RUNX2, SOS1, TP63, TP73, WWTR1.
- ABL1 acts on [catalysis, same reaction] BAIAP2.
- ABL1 acts on [catalysis] CYFIP1, NCKAP1L, RAD52.
- ABL1 acts on and is acted on by [activation] PLCG1.
- ABL1 acts on and is inhibited (-) by [activation, inhibition] TWIST1.
- ABL1 inhibits (-) [inhibition] CBFB, RUNX1.
- ABL1 is acted on by [activation, catalysis] ATM.
- ABL1 is acted on by [activation] ANXA2, BLK, CCNA2, CDK2, FGR, FYN, HCK, ITGA5, ITGB1, LCK, LRP8, LYN, RELN, SRC, YES1.
- ABL1 is acted on by [catalysis] MAP2K6.
- ABL1 is acted on by [expression control] ATF3, BCL3, BRF2, EP300, FOSL1, GATA2, GTF2F1, HDAC2, IRF1, JUN, MAFK, NELFE, NR2C2, NRF1, RAD21, SIRT6, SMARCA4, SMARCB1, SMC3, STAT1, TRIM28, USF2, XRCC4, ZBTB33, ZNF263, ZNF274.
- ABL1 is functionally linked, without direction, to [catalysis, inhibition] YAP1.
- ABL1 is functionally linked, without direction, to [same complex, shared input] BNIP2, BOC, CABLES1, CAP1, CAP2, CDC42, CDH15, CDON, CLASP1, CLASP2, CTNNA2, MAPK11, MAPK12, MAPK14, NTRK1, PPARG, ROBO1, SLIT2, SPAG9, TERT.
- ABL1 is functionally linked, without direction, to [same complex] RB1, SLIT1.
- ABL1 is functionally linked, without direction, to [same reaction] MYC.